A KEGG ortholog group

## Pathways
* Quorum sensing (map02024)

Name of this ortholog: competence-stimulating peptide
KEGG ortholog K23133
Symbol: comC
